Pathway figure: Contribution of de novo fatty acid synthesis to hepatic steatosis and insulin resistance: lessons from genetically engineered mice
Paper: Contribution of de novo fatty acid synthesis to hepatic steatosis and insulin resistance: lessons from genetically engineered mice. Catherine Postic, et al. J Clin Invest. 2008 Mar 3;118(3):829-838. PMC2254980, Figure 3
Possible Homo sapiens genes, matched automatically to the figure's text: TG, LPA, CPT2, ELOVL6, FAS

Caption: The synthesis of TGs in liver is nutritionally regulated. The ingestion of a LF/HC diet causes a marked induction of enzymes involved in key metabolic pathways, including (i) glucokinase (GK) and L-PK for glycolysis; (ii) ATP citrate lyase, ACC, and FAS for lipogenesis; (iii) ELOVL6 and SCD1 for fatty acid elongation and desaturation steps; and finally (iv) GPAT and DGAT for TG synthesis. Under these nutritional conditions, elevation in malonyl-CoA concentrations, the product of the lipogenic enzyme ACC, inhibits L–CPT I, the rate-limiting enzyme of β-oxidation (v), which regulates the transfer of long-chain acyl-CoAs from the cytosol into the mitochondria, thus resulting in a shift from an oxidative (production of ketone bodies) to an esterification pathway (TG synthesis). F6P, fructose 6-phosphate; F1, 6P2, fructose 1,6 diphosphate; G3P, glycerol 3-phosphate; G6P, glucose 6-phosphatase; PEP, phosphoenol pyruvate; LCFA, long-chain fatty acids; CPT II, carnitine palmitoyltransferase II.
